Organism: Xenorhabdus nematophila (strain ATCC 19061 / DSM 3370 / CCUG 14189 / LMG 1036 / NCIMB 9965 / AN6)

Sub-pathway: D-ribulose 5-phosphate from D-glucose 6-phosphate (oxidative stage)
Step 2 of 3: 6-phosphogluconolactonase, gene pgl (XNC1_1437), UniProt Q9RMP7, EC 3.1.1.31
  6-phospho-D-glucono-1,5-lactone + H2O = 6-phospho-D-gluconate + H(+) [RHEA:12556]
  Evidence for the pathway: by sequence model

Pathway: pentose phosphate pathway (carbohydrate degradation) in Xenorhabdus nematophila (strain ATCC 19061 / DSM 3370 / CCUG 14189 / LMG 1036 / NCIMB 9965 / AN6).
